Organism: Enterococcus faecalis (strain ATCC 700802 / V583)

Member: Bifunctional protein GlmU, gene glmU (EF_0059), UniProt Q839U1, EC 2.7.7.23, 2.3.1.157
  alpha-D-glucosamine 1-phosphate + acetyl-CoA = N-acetyl-alpha-D-glucosamine 1-phosphate + CoA + H(+) [RHEA:13725]
  N-acetyl-alpha-D-glucosamine 1-phosphate + UTP + H(+) = UDP-N-acetyl-alpha-D-glucosamine + diphosphate [RHEA:13509]
  Cofactors: Mg(2+)
  Location: Cytoplasm
  Evidence for the pathway: by sequence model

Pathway: LPS lipid A biosynthesis (bacterial outer membrane biogenesis) in Enterococcus faecalis (strain ATCC 700802 / V583).
